Thiamine diphosphate biosynthesis in Listeria monocytogenes serotype 4b (strain CLIP80459)

Class: Cofactor biosynthesis

Member: Probable tRNA sulfurtransferase, gene thiI (Lm4b_01603), UniProt C1KVN9, EC 2.8.1.4
  [ThiI sulfur-carrier protein]-S-sulfanyl-L-cysteine + a uridine in tRNA + 2 reduced [2Fe-2S]-[ferredoxin] + ATP + H(+) = [ThiI sulfur-carrier protein]-L-cysteine + a 4-thiouridine in tRNA + 2 oxidized [2Fe-2S]-[ferredoxin] + AMP + diphosphate [RHEA:24176]
  [ThiS sulfur-carrier protein]-C-terminal Gly-Gly-AMP + S-sulfanyl-L-cysteinyl-[cysteine desulfurase] + AH2 = [ThiS sulfur-carrier protein]-C-terminal-Gly-aminoethanethioate + L-cysteinyl-[cysteine desulfurase] + A + AMP + 2 H(+) [RHEA:43340]
  Location: Cytoplasm
  Function: Catalyzes the ATP-dependent transfer of a sulfur to tRNA to produce 4-thiouridine in position 8 of tRNAs, which functions as a near-UV photosensor. Also catalyzes the transfer of sulfur to the sulfur carrier protein ThiS, forming ThiS-thiocarboxylate. This is a step in the synthesis of thiazole, in the thiamine biosynthesis pathway. The sulfur is donated as persulfide by IscS.
  Evidence for the pathway: by sequence model

Sub-pathway: 4-methyl-5-(2-phosphoethyl)-thiazole from 5-(2-hydroxyethyl)-4-methylthiazole
Step 1 of 1: Hydroxyethylthiazole kinase, gene thiM (Lm4b_00335), UniProt C1KZ32, EC 2.7.1.50
  5-(2-hydroxyethyl)-4-methylthiazole + ATP = 4-methyl-5-(2-phosphooxyethyl)-thiazole + ADP + H(+) [RHEA:24212]
  Cofactors: Mg(2+)
  Function: Catalyzes the phosphorylation of the hydroxyl group of 4-methyl-5-beta-hydroxyethylthiazole (THZ).
  Evidence for the pathway: by sequence model

Sub-pathway: thiamine phosphate from 4-amino-2-methyl-5-diphosphomethylpyrimidine and 4-methyl-5-(2-phosphoethyl)-thiazole
Step 1 of 1: Thiamine-phosphate synthase, gene thiE (Lm4b_00337), UniProt C1KZ34, EC 2.5.1.3
  2-[(2R,5Z)-2-carboxy-4-methylthiazol-5(2H)-ylidene]ethyl phosphate + 4-amino-2-methyl-5-(diphosphooxymethyl)pyrimidine + 2 H(+) = thiamine phosphate + CO2 + diphosphate [RHEA:47844]
  2-(2-carboxy-4-methylthiazol-5-yl)ethyl phosphate + 4-amino-2-methyl-5-(diphosphooxymethyl)pyrimidine + 2 H(+) = thiamine phosphate + CO2 + diphosphate [RHEA:47848]
  4-methyl-5-(2-phosphooxyethyl)-thiazole + 4-amino-2-methyl-5-(diphosphooxymethyl)pyrimidine + H(+) = thiamine phosphate + diphosphate [RHEA:22328]
  Cofactors: Mg(2+)
  Evidence for the pathway: by sequence model
